MNXR172320: N-hydroxyarylamine O-acetyltransferase

Reaction: N-Acetyl-3-aminophenol + CoA = acetyl-CoA + 3-aminophenol
Not balanced or not checked.
Compounds:
- N-Acetyl-3-aminophenol (MNXM1099770; sabiorkM:30264)
- CoA (MNXM727276; chebi:57287), C21H32N7O16P3S, charge -4, SMILES CC(C)(COP(=O)([O-])OP(=O)([O-])OC[C@H]1O[C@@H](N2C=NC3=C2N=CN=C3N)[C@H](O)[C@@H]1OP(=O)([O-])[O-])[C@@H](O)C(=O)NCCC(=O)NCCS
- acetyl-CoA (MNXM1104266; chebi:57288), C23H34N7O17P3S, charge -4, SMILES CC(=O)SCCNC(=O)CCNC(=O)[C@H](O)C(C)(C)COP(=O)([O-])OP(=O)([O-])OC[C@H]1O[C@@H](N2C=NC3=C2N=CN=C3N)[C@H](O)[C@@H]1OP(=O)([O-])[O-]
- 3-aminophenol (MNXM36333; chebi:28924), C6H7NO, charge 0, SMILES NC1=CC(O)=CC=C1
EC numbers: 2.3.1.118 (N-hydroxyarylamine O-acetyltransferase)

The same reaction in each source database:
- SABIO-RK 14457: Acetyl-CoA + m-Aminophenol = Coenzyme A + N-Acetyl-3-aminophenol
